A KEGG ortholog group

Reactions catalysed:
- (3R)-2-(2-carboxyethyl)-3-methyl-6-oxocyclohex-1-ene-1-carboxyl-CoA + H2O <=> 9-Carboxy-6-methyl-3,7-dioxononanoyl-CoA (R13482)

Pathways:
- Steroid degradation (map00984)
- Microbial metabolism in diverse environments (map01120)

The ortholog described above: COCHEA-CoA hydrolase beta subunit
KEGG ortholog K28229
Symbol: scdL2, ipdB
EC: 4.1.-.-

Genes in model organisms:
- Mycobacterium tuberculosis H37Rv: Rv3552

Cross-references:
- COG: COG2057

References:
- Horinouchi M et al. Gene encoding the hydrolase for the product of the meta-cleavage reaction in testosterone degradation by Comamonas testosteroni. Appl Environ Microbiol 69:2139-52 (2003) doi:10.1128/AEM.69.4.2139-2152.2003
- Horinouchi M et al. Steroid Degradation in Comamonas testosteroni TA441: Identification of Metabolites and the Genes Involved in the Reactions Necessary before D-Ring  Cleavage. Appl Environ Microbiol 84:e01324-18 (2018) doi:10.1128/e01324-18
- Crowe AM et al. IpdAB, a virulence factor in Mycobacterium tuberculosis, is a cholesterol  ring-cleaving hydrolase. Proc Natl Acad Sci U S A 115:E3378-E3387 (2018) doi:10.1073/pnas.1717015115
